Possible Homo sapiens genes, matched automatically to the figure's text: CDC42, TRAF6, RHOA, SKI, KLF4, NEDD4L, APC, SMURF1, SAMD7, SAMD5, SAMD1, SAMD3, SMURF2, FBXW7, USP15, USP2, CYLD

Caption: Ubiquitin modifications in the TGF-β pathway. (A) Schematic showing the Smad-dependent and Smad-independent TGF-β signaling pathways. (B) Ubiquitinating enzymes, DUBs and target proteins in the TGF-β pathway. Red square nodes represent enzymes, green circles represent target proteins.
Paper: Ubiquitination in Scleroderma Fibrosis and Its Treatment. Ying Long, et al. Front Immunol. 2018;9:2383. PMC6199354, F1
Pathway figure: Ubiquitin modifications in the TGFB pathway
